Reaction: PMF (MNXM01) [side 1] + Oligopeptide (MNXM96973) [side 1] = PMF (MNXM01) [side 2] + Oligopeptide (MNXM96973) [side 2]
Mass and charge balanced. Transport between compartments.

The same reaction in each source database:
- ModelSEED: H+ [outside] + Oligopeptide [outside] = H+ [inside] + Oligopeptide [inside]
- ModelSEED: H+ [outside] + OLIGOPEPTIDES [outside] = H+ [inside] + OLIGOPEPTIDES [inside]

Names: Peptide transporter PTR2; PTR2_2; TRANS-RXNAVI-26571.ce

Source identifiers: ModelSEED rxn13074, ModelSEED rxn29673
MetaNetX MNXR137334
